# 2-Demethyl-8-methylmenaquinone
KEGG compound C22028

## Properties
* Formula: C16H16O2(C5H8)n

## Reactions
* 2 S-Adenosyl-L-methionine + 2-Demethylmenaquinone + Reduced flavodoxin <=> S-Adenosyl-L-homocysteine + L-Methionine + 5'-Deoxyadenosine + 2-Demethyl-8-methylmenaquinone + Oxidized flavodoxin (R12239, EC 2.1.1.350)

## Classification
* Lipids > PR  Prenol lipids > PR02 Quinones and hydroquinones > PR0201 Ubiquinones

## Cross-references
* PubChem: 384585088
